Mechanisms by which adipocytes contribute to melanoma progression through immune exhaustion, angiogenesis, lymphangiogenesis, and metastatic potential
Life Factors and Melanoma: From the Macroscopic State to the Molecular Mechanism. Hanbin Wang, et al. Adv Sci (Weinh). 2025 Nov;12(43). PMC12631907, F4

The mechanisms by which adipocytes contribute to melanoma progression through immune exhaustion, angiogenesis, lymphangiogenesis, and metastatic potential. A) Immunity exhaustion: CD8+ T cells exhibit exhaustion characterized by elevated PD‐1, Tim3, and Lag3 expression but reduced proliferation (Ki67). Additionally, increased Cpt1a expression drives FAO and exacerbates T cell exhaustion, impairing anti‐tumor immunity. B) Metastasis in TME: Adipocytes enhance the expression of CCL2, M‐CSF, and CCR7 mRNAs in melanoma cells, increasing the recruitment of M2‐TAMs. Adipocytes increase VEGF‐D expression in M2‐TAMs, enhancing angiogenesis and lymphangiogenesis. The CCL19/CCL21‐CCR7 axis and VEGFR3 expression in LECs promote lymph node metastasis. C) Hormonal change: excessive insulin results in drug resistance through PI3K/Akt pathway. D) Angiogenesis and lymphangiogenesis: Leptin, an adipokine secreted by adipocytes, stimulates melanoma growth by increasing circulating EPCs, promoting angiogenesis through vasculogenesis. Leptin interacts with its receptor (OB‐Rb) on melanoma cells, activating Akt and ERK pathways to enhance proliferation, drug resistance, and survival. Ad‐exos enriched in β‐catenin and FAO proteins induce metabolic reprogramming in melanoma cells, decreasing CDKN2A expression and p16INK4A protein to increase motility. Obesity amplifies these processes via elevated ad‐exos and ad‐EVs, which also promote FAO‐dependent migration

Possible Homo sapiens genes, matched automatically to the figure's text: CCL2, LAG3, CCR7, CCL19, CCL21, CTNNB1, CDKN2A
